One subsystem of iKS1317 (BioModels BIOMD0000001087), a genome-scale metabolic model of an unnamed organism: 10 reactions and 17 genes.
The model assigns no subsystems; reactions are grouped by the KEGG pathway of their KEGG reaction, so a group may be only a fragment of its pathway.

1. formamidase, EC 3.5.1.49
   Formamide + H2O -> Formate + Ammonium  (cytoplasm)
   Rhea 21951; KEGG R00524; MetaNetX MNXR2216

2. HCO3 equilibration reaction, EC 4.2.1.1
   CO2 + H2O <-> H+ + Bicarbonate  (cytoplasm)
   Genes: SC4A10.26 [SCO2093] or SCH5.25 [SCO3562] or SCH35.03 [SCO3721] or SC9B1.02c [SCO6055]
   Rhea 10751; KEGG R10092; MetaNetX MNXR3490

3. nitrite/sulphite reductase, EC 1.7.7.1
   6 Reduced ferredoxin + 2 H2O + Ammonium -> 6 Oxidized ferredoxin + 8 H+ + Nitrite  (cytoplasm)
   Genes: SCBAC1A6.26c [SCO6102]
   KEGG R00790; MetaNetX MNXR3881

4. nitrite Reductase (NADH), EC 1.7.1.15
   5 H+ + 3 NADH + Nitrite -> 2 H2O + 3 NAD+ + Ammonium  (cytoplasm)
   Genes: SCO2487 and SCO2488
   Rhea 24631; KEGG R00787; MetaNetX MNXR83078

5. nitrite/sulphite reductase, EC 1.7.1.4
   5 H+ + 3 NADPH + Nitrite -> 2 H2O + 3 NADP+ + Ammonium  (cytoplasm)
   Genes: SCO2487 and SCO2488
   Rhea 24635; KEGG R00789; MetaNetX MNXR3881

6. glutamate dehydrogenase (NAD, irreversible), EC 1.4.1.2
   L-Glutamate + H2O + NAD+ -> 2-Oxoglutarate + H+ + NADH + Ammonium  (cytoplasm)
   Genes: SCO2999
   Rhea 15136; KEGG R00243

7. glutamate dehydrogenase (NADP, irreversible), EC 1.4.1.4, 1.4.1.13
   2-Oxoglutarate + H+ + NADPH + Ammonium -> L-Glutamate + H2O + NADP+  (cytoplasm)
   Genes: SCO4683 or SC3C9.12 [SCO1977] or gltD [SCO2025] or SCO2026
   Rhea 11615; KEGG R00248; MetaNetX MNXR68617

8. glutamine synthetase, EC 6.3.1.2
   ATP + L-Glutamate + Ammonium -> ADP + L-Glutamine + H+ + Phosphate  (cytoplasm)
   Genes: SCO1613 or SCO2198 or SCO2210 or SCO2241 or SCO6962
   Rhea 16172; KEGG R00253; MetaNetX MNXR1379

9. glutamate synthase (NADH2), EC 1.4.1.14
   2-Oxoglutarate + L-Glutamine + H+ + NADH -> 2 L-Glutamate + NAD+  (cytoplasm)
   Genes: SC3C9.12 [SCO1977] or (gltD [SCO2025] and SCO2026)
   Rhea 13756; KEGG R00093; MetaNetX MNXR1378

10. glutamate synthase (NADPH), EC 1.4.1.13
   2-Oxoglutarate + L-Glutamine + H+ + NADPH -> 2 L-Glutamate + NADP+  (cytoplasm)
   Genes: SC3C9.12 [SCO1977] or (gltD [SCO2025] and SCO2026)
   Rhea 15504; KEGG R00114; MetaNetX MNXR69532

Genes: SCO2999, SCO4683, SC3C9.12, gltD, SCO2026, SCO1613, SCO2198, SCO2210, SCO2241, SCO6962, SCO2487, SCO2488, SC4A10.26, SCH5.25, SCH35.03, SC9B1.02c, SCBAC1A6.26c

Subsystem: Nitrogen metabolism